E-phytenoyl-CoA (cpd33194) in ModelSEED biochemistry

formula C41H68N7O17P3S, charge -4, mass 1056.006; SMILES C/C(=C\C(=O)SCCNC(=O)CCNC(=O)[C@H](O)C(C)(C)COP(=O)([O-])OP(=O)([O-])OC[C@H]1O[C@@H](n2cnc3c(N)ncnc32)[C@H](O)[C@@H]1OP(=O)([O-])[O-])CCC[C@H](C)CCC[C@H](C)CCCC(C)C; InChIKey NYZPDFUAZACYOT-PEAQSEFFSA-J

Synonyms: trans-phytenoyl-CoA; phytenoyl-CoA

MetaCyc CPD-14928

Formed in:
- ATP + CoA + (E)-3,7,11,15-tetramethylhexadec-2-enoic acid <=> PPi + AMP + E-phytenoyl-CoA (rxn46582)
Consumed in:
- NADPH + H+ + E-phytenoyl-CoA => NADP + Phytanoyl-CoA (rxn43077, EC 1.3.1.38)